EC 5.3.3.2: isopentenyl-diphosphate DELTA-isomerase (BRENDA) (part 2 of 6)
Reaction: isopentenyl diphosphate = dimethylallyl diphosphate

Substrates and products:
- 3-butyn-1-yl diphosphate and 2,3-butadien-1-yl diphosphate are no substrates for IDI-1; Escherichia coli [Sharma 2010]
- 3-butyn-1-yl diphosphate and 2,3-butadien-1-yl diphosphate are no substrates for IDI-2; Thermus thermophilus [Sharma 2010]
- substrate binds to the inactive oxidized and active reduced form of enzyme with similar affinities. Substrate-dependent accumulation of the neutral flavin semiquinone during both the flavoenzyme reduction and reoxidation processes; Thermus thermophilus [Rothman 2007]
- the enzyme also has NADH dehydrogenase activity although it catalyzes the isomerase reaction without consuming any detectable amount of NADH. O2 acts as electron acceptor in the NADH dehydrogenase reaction; Saccharolobus shibatae [Yamashita 2004]
- zinc is located in an unusual six-coordinate pocket and may facilitate protonation of the unactivated carbon-carbon double bond in isopentenyl diphosphate. The sulfhydryl moiety C67, perhaps in the thiolate form, is in position to remove a proton from the resulting tertiary carbocation to complete the reaction; Escherichia coli [Carrigan 2003]
- ìsoform IDI-2 catalyzes exchange of the vinyl hydrogens in 1-OPP without concomitant isomerization; Thermus thermophilus [Heaps 2011]
- (Z)-3-(difluoromethyl)-2-buten-1-yl diphosphate -> ? (about 2% of the activity with isopenteyl diphosphate); Thermus thermophilus [Rothman 2008]
- (Z)-3-(fluoromethyl)-2-buten-1-yl diphosphate -> ? (about 2% of the activity with isopenteyl diphosphate); Thermus thermophilus [Rothman 2008]
- 3-(fluoromethyl)-3-buten-1-yl diphosphate -> ? (competition between isomerization and alkylation of the flavin cofactor); Thermus thermophilus [Rothman 2008]
- 3-cyclopropyl-3-buten-1-yl diphosphate <=> (2Z)-3-cyclopropylbut-2-en-1-yl diphosphate; Staphylococcus aureus [Thibodeaux 2017]
- 3-Ethylbut-3-enyl diphosphate -> trans-3-Methylpent-3-enyl diphosphate (ir); Sus scrofa [Koyama 1973]
- 3-methylene-4-penten-1-yl diphosphate -> ? (competition between isomerization and alkylation of the flavin cofactor); Thermus thermophilus [Rothman 2008]
- isopentenyl diphosphate -> dimethylallyl diphosphate; Rattus norvegicus, Sus scrofa, Ricinus communis, Saccharomyces cerevisiae, Pinus radiata, Cucurbita sp., Citrus sp., Acholeplasma laidlawii, Gallus gallus, Solanum lycopersicum, Claviceps purpurea, Bombyx mori, Claviceps sp., Claviceps sp. SD58, Capsicum annuum, Narcissus pseudonarcissus, Homo sapiens, Mesocricetus auratus, Schizosaccharomyces pombe, Haematococcus lacustris, Phaffia rhodozyma, Salvia officinalis, Escherichia coli, Saccharolobus shibatae, Methanothermobacter thermautotrophicus, Synechocystis sp., Thermus thermophilus, Staphylococcus aureus, Staphylococcus aureus IDI-2, Methanocaldococcus jannaschii [Koyama 1973, Green 1975, Holloway 1972, Banthorpe 1977, Sagami 1983, Spurgeon 1984, Reardpon 1985, Satterwhite 1985, Jones 1985, Koyama 1985, Muehlbacher 1985, Bruenger 1986, Dogbo 1987, Lutzow 1988, Muehlbacher 1988, Hahn 1996, Lu 1992, Paton 1997, Hahn 1995, Kajiwara 1997, Lanznaster 1991, Christensen 1994, Street 1990b, Anderson 1989, Wanders 1996]
- isopentenyl diphosphate -> dimethylallyl diphosphate; further papers [Durbecq 2001, Yamashita 2004, Barkley 2004a, Hemmi 2004, Barkley 2004b, Rothman 2007, Kittleman 2007, Hoshino 2006, de Ruyck 2006, Clizbe 2007, Hoshino 2011]
- isopentenyl diphosphate -> dimethylallyl diphosphate (a mechanism is proposed where the reduced flavin cofactor acts as a general acid/base catalyst and helps stabilize the carbocationic intermediate formed by protonation); Saccharolobus shibatae [Nagai 2011]
- isopentenyl diphosphate -> dimethylallyl diphosphate (r); Saccharomyces cerevisiae, Cinchona robusta [Agranoff 1960, Ramos-Valdivia 1997]
- isopentenyl diphosphate -> dimethylallyl diphosphate (the enzyme catalyses the interconversion of isopentenyl diphosphate and dimethylallyl diphosphate with a rather low degree of stereochemical fidelity. At least three kinetically distinguishable exchange processes are detected); Saccharomyces cerevisiae [Street 1990a]
- isopentenyl diphosphate <=> dimethylallyl diphosphate; Thermococcus kodakarensis, Bacillus subtilis, Thermus thermophilus, Escherichia coli, Staphylococcus aureus [Siddiqui 2005, Takagi 2004, Laupitz 2004, Sharma 2010, Thibodeaux 2010]
- isopentenyl diphosphate <=> dimethylallyl diphosphate (accumulation of a reduced neutral dihydroflavin intermediate upon incubation of the reduced enzyme with isopentenyl diphosphate or dimethylallyl diphosphate. The intermediate forms and decays at kinetically competent rates in the pre-steady-state); Staphylococcus aureus [Thibodeaux 2008]
- pyruvate -> lactate; Bacillus subtilis [Laupitz 2004]
- trans-3-Methylpent-3-enyl diphosphate -> trans-3-Methylpent-2-enyl diphosphate (r); Sus scrofa [Koyama 1973]

Cofactors:
- IDI showed almost the same activity in the presence of NADH or dithionite. Data indicate that the reduced form of FMN is sufficient; Saccharolobus shibatae [Hemmi 2004]
- FMN; Thermococcus kodakarensis, Synechocystis sp., Saccharolobus shibatae, Staphylococcus aureus, Streptococcus pneumoniae [Siddiqui 2005, Barkley 2004b, Unno 2009, Thibodeaux 2017, Neti 2016]
- FMN (FMN must be in reduced state to be catalytically active); Staphylococcus aureus [Kittleman 2007]
- FMN (IDI-2 requires reduced flavin); Thermus thermophilus [Sharma 2010]
- FMN (a mechanism is proposed where the reduced flavin cofactor acts as a general acid/base catalyst and helps stabilize the carbocationic intermediate formed by protonation); Saccharolobus shibatae [Nagai 2011]
- FMN (bound only with very moderate affinity and is therefore completely lost during purification. However, the enzyme can be reconstituted in the crystals by soaking with FMN); Bacillus subtilis [Steinbacher 2003]
- FMN (maximal activity with 10 microM FMN); Bacillus subtilis [Takagi 2004]
- FMN (nearly no activity with the flavin analogue 5-deazaFMN); Saccharolobus shibatae [Hemmi 2004]
- FMN (reduced flavin is required. The neutral semiquinone state of the flavin is stabilized thermodynamically relative to free FMN in solution. Kd value is 0.0047 mM at pH 7.0, 37°C); Thermus thermophilus [Rothman 2007]
- FMN (required under aerobic and anaerobic conditions); Bacillus subtilis [Laupitz 2004]
- FMN (required, IDI-2 reconstituted with cofactor analogues such as 5-deaza-FMN show no activity); Methanocaldococcus jannaschii [Hoshino 2011]
- FMN (strictly dependent on); Saccharolobus shibatae [Yamashita 2004]
- FMN (the reduced FMN coenzyme of IDI-2 functions as an acid/base catalyst, with the N5 atom of the flavin likely playing a critical role in the deprotonation of isopentenyl diphosphate en route to dimethylallyl diphosphate formation); Staphylococcus aureus [Thibodeaux 2010]
- FMNH2; Streptococcus pneumoniae [Janczak 2016, de Ruyck 2014]
- NAD(P)H (proposed mechanism: reduction of FMN); Saccharolobus shibatae [Hemmi 2004]
- NAD(P)H (required); Saccharolobus shibatae [Yamashita 2004]
- NAD(P)H (used only for the reduction of FMN, can be replaced with Na2S2O4); Saccharolobus shibatae [Unno 2009]
- NADH (or NADPH required under aerobic, not under anaerobic conditions); Bacillus subtilis [Laupitz 2004]
- NADPH; Thermococcus kodakarensis, Synechocystis sp., Thermus thermophilus, Staphylococcus aureus [Siddiqui 2005, Barkley 2004b, Sharma 2010, Thibodeaux 2017]
- NADPH (maximal acitivity with 1 mM NADPH); Bacillus subtilis [Takagi 2004]
- NADPH (needed only in catalytic amounts to activate the enzyme for multiple turnovers. Hydride transfer from NADPH to reduce FMN is pro-S stereospecific); Staphylococcus aureus [Kittleman 2007]
- NADPH (or NADH required under aerobic, not under anaerobic conditions); Bacillus subtilis [Laupitz 2004]
- NADPH (required for reductive activation of inactive oxidized enzyme. Kd value is 0.11 mM at pH 7.0, 37°C); Thermus thermophilus [Rothman 2007]

Metals and ions:
- no effects of other divalent cations such as Co2+, Cu2+, Zn2+ at 5mM; Bacillus subtilis [Takagi 2004]
- not activated by Zn2*, Fe2*, or Cu2+; Choristoneura fumiferana [Sen 2012]
- not activated by Zn2+; Aedes aegypti [Diaz 2012]
- not activated by Zn2+, Fe2+, or Cu2+; Manduca sexta [Sen 2012]
- Ca2+ (10mM, relative activity 100%); Bacillus subtilis [Laupitz 2004]
- Ca2+ (lower activity as with Mg2+); Bacillus subtilis [Takagi 2004]
- Cd2+ reconstitution of metal-free enzyme with Mg2+, Mn2+, Zn2+, Co2+, Ni2+ or Cd2+ generates active enzyme; Escherichia coli [Lee 2006]
- Co2+ (10mM, relative activity under 0.005%); Bacillus subtilis [Laupitz 2004]
- Co2+ (slight activation); Gallus gallus [Sagami 1983]
- Co2+ reconstitution of metal-free enzyme with Mg2+, Mn2+, Zn2+, Co2+, Ni2+ or Cd2+ generates active enzyme; Escherichia coli [Lee 2006]
- Cu2+ (10mM, relative activity under 0.005%); Bacillus subtilis [Laupitz 2004]
- Mg2+; Gallus gallus, Saccharolobus shibatae, Thermococcus kodakarensis, Synechocystis sp. [Bruenger 1986, Hemmi 2004, Siddiqui 2005, Barkley 2004b, Unno 2009]
- Mg2+ (10mM, relative activity 65%); Bacillus subtilis [Laupitz 2004]
- Mg2+ (IDI-2 requires a divalent cation such as Mg2+ for activity); Methanocaldococcus jannaschii [Hoshino 2011]
- Mg2+ (Kd value is 0.13 mM at pH 7.0, 37°C); Thermus thermophilus [Rothman 2007]
- Mg2+ (Mn2+ is a better activator than Mg2+); Bombyx mori [Koyama 1985]
- Mg2+ (Mn2+ or Mg2+ required); Solanum lycopersicum, Bombyx mori, Claviceps sp., Narcissus pseudonarcissus, Homo sapiens, Cinchona robusta [Spurgeon 1984, Jones 1985, Koyama 1985, Bruenger 1986, Lutzow 1988, Hahn 1996, Ramos-Valdivia 1997]
- Mg2+ (activation by a mixture of Mg2+ and Mn2+ gives the highest activity); Cinchona robusta [Ramos-Valdivia 1997]
- Mg2+ (dependent on); Homo sapiens, Escherichia coli [Berthelot 2012]
- Mg2+ (isomerase I is activated by concentrations below 1 mM of Mn2+ or Mg2+, increasing concentrations are inhibitory); Cinchona robusta [Ramos-Valdivia 1997]
- Mg2+ (isomerase II: maximal activation at 2-8 mM Mg2+, the maximal activation is 35% lower than the activation obtained with Mn2+); Cinchona robusta [Ramos-Valdivia 1997]
- Mg2+ (maximal acitivity); Bacillus subtilis [Takagi 2004]
- Mg2+ (maximal activation at 0.2 mM); Claviceps sp. [Bruenger 1986]
- Mg2+ (maximal activation at 20 mM); Homo sapiens [Hahn 1996]
- Mg2+ (maximal activation at 5 mM); Sus scrofa [Banthorpe 1977]
- Mg2+ (preference for Mn2+ over Mg2+); Sus scrofa, Manduca sexta, Choristoneura fumiferana [Sen 2012]
- Mg2+ (required); Sus scrofa, Saccharolobus shibatae [Holloway 1972, Yamashita 2004]
- Mg2+ (required for activity); Thermus thermophilus, Escherichia coli [Sharma 2010]
- Mg2+ (required, 2fold increase in activity with 10 mM Mg2+); Aedes aegypti [Diaz 2012]
- Mg2+ (required. The enzyme requires the combined presence of FMN, NADPH and Mg2+); Methanothermobacter thermautotrophicus [Barkley 2004a]
- Mg2+ (restores activity after EDTA treatment); Sus scrofa [Banthorpe 1977]
- Mg2+ (slight activation); Gallus gallus [Sagami 1983]
- Mg2+ (the enzyme is fully active in the absence of Mn2+ as long as Mg2+ is present in the buffer); Escherichia coli [Carrigan 2003]
- Mg2+ (the enzyme requires one Mn2+ or Mg2+ ion to fold in its active conformation, forming a distorted octahedral metal coordination site composed of three histidines and two glutamates and located in the active site); Escherichia coli [Durbecq 2001]
- Mg2+ 0.72 mol per mol of enzyme. Reconstitution of metal-free enzyme with Mg2+, Mn2+, Zn2+, Co2+, Ni2+ or Cd2+ generates active enzyme; Escherichia coli [Lee 2006]
- Mn2+; Gallus gallus [Bruenger 1986]
- Mn2+ (10mM, relative activity 17%); Bacillus subtilis [Laupitz 2004]
- Mn2+ (Mn2+ is a better activator than Mg2+); Bombyx mori [Koyama 1985]
- Mn2+ (Mn2+ or Mg2+ required); Solanum lycopersicum, Bombyx mori, Claviceps sp., Narcissus pseudonarcissus, Homo sapiens, Cinchona robusta [Spurgeon 1984, Jones 1985, Koyama 1985, Bruenger 1986, Lutzow 1988, Hahn 1996, Ramos-Valdivia 1997]
- Mn2+ (activation by a mixture of Mg2+ and Mn2+ gives the highest activity); Cinchona robusta [Ramos-Valdivia 1997]
- Mn2+ (isomerase I is activated by concentrations below 1 mM of Mn2+ or Mg2+, increasing concentrations are inhibitory); Cinchona robusta [Ramos-Valdivia 1997]
- Mn2+ (isomerase I: maximal activation at 0.5 mM, isomerase II, III or IV: maximal activation at 0.25 mM); Gallus gallus [Sagami 1983]
- Mn2+ (lower activity as with Mg2+); Bacillus subtilis [Takagi 2004]
- Mn2+ (maximal activation at 0.1 mM); Homo sapiens [Hahn 1996]
- Mn2+ (maximal activation at 0.5 mM); Narcissus pseudonarcissus [Lutzow 1988]
- Mn2+ (maximal activation at 2 mM, activity maximum obtained with Mn2+ is about 3times that with Mg2+); Sus scrofa [Banthorpe 1977]
- Mn2+ (maximal activity at 0.01 mM); Homo sapiens [Clizbe 2007]
- Mn2+ (preference for Mn2+ over Mg2+); Sus scrofa, Manduca sexta, Choristoneura fumiferana [Sen 2012]
- Mn2+ (required, 2.5fold increase in activity with 0.1 mM Mn2+); Aedes aegypti [Diaz 2012]
- Mn2+ (restores activity after EDTA treatment); Sus scrofa [Banthorpe 1977]
- Mn2+ (the enzyme is fully active in the absence of Mn2+ as long as Mg2+ is present in the buffer); Escherichia coli [Carrigan 2003]
- Mn2+ (the enzyme requires one Mn2+ or Mg2+ ion to fold in its active conformation, forming a distorted octahedral metal coordination site composed of three histidines and two glutamates and located in the active site); Escherichia coli [Durbecq 2001]
- Mn2+ 0.10 mol per mol of enzyme. Reconstitution of metal-free enzyme with Mg2+, Mn2+, Zn2+, Co2+, Ni2+ or Cd2+ generates active enzyme; Escherichia coli [Lee 2006]
- Ni2+ (10mM, relative activity under 0.005%); Bacillus subtilis [Laupitz 2004]
- Ni2+ (slight activation); Gallus gallus [Sagami 1983]
- Ni2+ reconstitution of metal-free enzyme with Mg2+, Mn2+, Zn2+, Co2+, Ni2+ or Cd2+ generates active enzyme; Escherichia coli [Lee 2006]
- Zinc (essential cofactor. Type I enzyme contains an atom of tinc. The metal is located in an unusual six-coordinate pocket and may facilitate protonation of the unactivated carbon-carbon double bond in isopentenyl diphosphate); Escherichia coli [Carrigan 2003]
- Zn2+ (10mM, relative activity 0.2%); Bacillus subtilis [Laupitz 2004]
- Zn2+ (IDI-1 is a zinc-metalloprotein); Escherichia coli [Sharma 2010]
- Zn2+ 0.92 mol per mol of enzyme. Reconstitution of metal-free enzyme with Mg2+, Mn2+, Zn2+, Co2+, Ni2+ or Cd2+ generates active enzyme; Escherichia coli [Lee 2006]

Activators (+):
- 2-mercaptoethanol (activates); Sus scrofa [Banthorpe 1977]
- 2-mercaptoethanol (activates isomerase III and IV); Gallus gallus [Sagami 1983]
- dithiothreitol (activates); Sus scrofa, Solanum lycopersicum [Banthorpe 1977, Jones 1985]
- FMN (required as cofactor. The enzyme requires the combined presence of FMN, NADPH and Mg2+); Methanothermobacter thermautotrophicus [Barkley 2004a]
- glutathione (activates); Sus scrofa [Banthorpe 1977]
- L-Cysteine hydrochloride (activates); Sus scrofa [Banthorpe 1977]
- mevalonic acid (activates); Sus scrofa [Banthorpe 1977]
- Mevalonic acid lactone (weakly activates); Sus scrofa [Banthorpe 1977]
- NADPH (required as cofactor. The enzyme requires the combined presence of FMN, NADPH and Mg2+); Methanothermobacter thermautotrophicus [Barkley 2004a]

Inhibitors (-):
- not inhibited by 2-[ethyl(propyl)amino]ethyl trihydrogen diphosphate; Sus scrofa [Sen 2012]
- (+/-)-cis/trans-Chrysanthemyl diphosphate; Sus scrofa [Banthorpe 1977]
- (+/-)-cis/trans-Chrysanthemyl monophosphate; Sus scrofa [Banthorpe 1977]
- (2Z)-3-methylhept-2-en-1-yl trihydrogen diphosphate; Choristoneura fumiferana, Manduca sexta, Sus scrofa [Sen 2012]
- (2Z)-3-methylhex-2-en-1-yl trihydrogen diphosphate; Choristoneura fumiferana, Manduca sexta, Sus scrofa [Sen 2012]
- (2Z)-3-methyloct-2-en-1-yl trihydrogen diphosphate; Choristoneura fumiferana, Manduca sexta, Sus scrofa [Sen 2012]
- (E/Z)-3-cyclopropyl-2-buten-1-yl diphosphate; Thermus thermophilus [Walker 2008]
- (N,N-dimethylamino)-1-ethyl diphosphate transition state analogue; Escherichia coli [Lee 2006]
- (Z)-3-difluoromethyl-2-buten-1-yl diphosphate (reversible); Thermus thermophilus [Rothman 2008]
- (Z)-3-fluoromethyl-2-buten-1-yl diphosphate (reversible); Thermus thermophilus [Rothman 2008]
- (Z)-4-Fluoro-3-methyl-2-buten-1-yl diphosphate (inactivates through an active-site-directed covalent modification); Claviceps sp. [Muehlbacher 1985]
- 2,2-Diphenyl-1-(beta-dimethylaminoethoxy)pentane hydrochloride; Sus scrofa [Banthorpe 1977]
- 2,3-butadien-1-yl diphosphate (competitive inhibitor); Escherichia coli, Thermus thermophilus [Sharma 2010]
- 2,3-cis,6,7-trans-farnesyl diphosphate; Gallus gallus [Bruenger 1986]
- 2-(dimethylamino)ethyl diphosphate (weak competitive inhibitor); Staphylococcus aureus [Thibodeaux 2017]
- 2-(dimethylamino)ethyl phosphate; Cinchona robusta [Ramos-Valdivia 1997]
- 2-(dimethylamino)ethyl phosphate (competitive); Saccharomyces cerevisiae [Reardpon 1985]
- 2-(dimethylamino)ethyl phosphate (may function as a transition state or reactive intermediate analogue of a carbocation that binds extremely tightly); Claviceps sp. [Muehlbacher 1985]
- 2-[ethyl(methyl)amino]ethyl trihydrogen diphosphate; Choristoneura fumiferana, Manduca sexta, Sus scrofa [Sen 2012]
- 2-[ethyl(propyl)amino]ethyl trihydrogen diphosphate; Choristoneura fumiferana, Manduca sexta [Sen 2012]
- 3,4-Epoxy-1-butenyl diphosphate (active-site directed irreversible inhibitor); Saccharomyces cerevisiae [Anderson 1989]
- 3,4-epoxy-3-methyl-1-butyl diphosphate; Escherichia coli [Wouters 2004]
- 3,4-epoxy-3-methylbutyl diphosphate (i.e. EIPP, mechanism-based inhibitor of type I enzyme, covalent modification of reduced FMN in N5 position); Methanocaldococcus jannaschii [Hoshino 2006]
- 3,4-epoxy-3-methylbutyl diphosphate (irreversible inhibition); Methanocaldococcus jannaschii [Hoshino 2011]
- 3,4-oxido-3-methyl-1-butyl diphosphate (inactivation through formation of covalent adducts with the reduced flavin, modification of the isoalloxazine ring at position N5); Thermus thermophilus [Rothman 2008]
- 3-(Fluoromethyl)-3-buten-1-yl diphosphate; Claviceps purpurea [Muehlbacher 1988]
- 3-(Fluoromethyl)-3-buten-1-yl diphosphate (active site-directed inhibitor); Saccharomyces cerevisiae [Street 1990b]
- 3-(Fluoromethyl)-3-buten-1-yl diphosphate (active site-directed inhibitor; irreversible); Saccharomyces cerevisiae [Anderson 1989]
- 3-(Fluoromethyl)-3-buten-1-yl diphosphate (inactivates through an active-site-directed covalent modification); Claviceps sp. [Muehlbacher 1985]
- 3-(Fluoromethyl)-3-buten-1-yl diphosphate (inactivation through formation of covalent adducts with the reduced flavin); Thermus thermophilus [Rothman 2008]
- 3-Bromo-3-butenyl diphosphate (competitive); Saccharomyces cerevisiae [Reardpon 1985]
- 3-butyn-1-yl diphosphate (competitive inhibitor); Escherichia coli, Thermus thermophilus [Sharma 2010]
- 3-cyclopropyl-3-buten-1-yl diphosphate; Thermus thermophilus [Walker 2008]
- 3-cyclopropyl-3-buten-1-yl diphosphate (reversible); Thermus thermophilus [Rothman 2008]
- 3-cyclopropylbut-3-en-1-yl trihydrogen diphosphate (cyclopropyl-derivative of isopentenyl diphosphate, mechanism-based inhibitor); Thermus thermophilus [Johnston 2007]
- 3-Methyl-3,4-epoxybutyl diphosphate; Claviceps purpurea [Muehlbacher 1988]
- 3-Methyl-3,4-epoxybutyl diphosphate (time-dependent first-order loss of activity); Saccharomyces cerevisiae [Lu 1992]
- 3-methyl-5-oxo-hexyl diphosphate; Gallus gallus [Bruenger 1986]
- 3-methyl-5-oxo-hexyl diphosphate ethylene glycol acetal; Gallus gallus [Bruenger 1986]
- 3-methylene-4-penten-1-yl diphosphate (inactivation through formation of covalent adducts with the reduced flavin); Thermus thermophilus [Rothman 2008]
- 3-methylene-4-penten-1-yl diphosphate (irreversible inhibition; the covalent adduct formed between irreversible mechanism based inhibitors, 3-methylene-4-penten-1-yl diphosphate or 3-oxiranyl-3-buten-1-yl diphosphate, and the flavin cofactor are investigated by X-ray crystallography and UV-visible spectroscopy. Both the crystal structures of enzyme binding the flavin-inhibitor adduct and the UV-visible spectra of the adducts indicate that the covalent bond is formed at C4a of flavin rather than at N5); Saccharolobus shibatae [Nagai 2011]
- 3-oxiran-2-ylbut-3-en-1-yl trihydrogen diphosphate (epoxy-derivative of isopentenyl diphosphate, mechanism-based inhibitor. The enzyme catalyzes formation of a stable covalent adduct between the inhibitor and FMNH2 in a reaction catalyzed by protonation of the epoxide moiety followed by nucleophilic addition of the cofactor); Thermus thermophilus [Johnston 2007]
- 3-oxiranyl-3-buten-1-yl diphosphate (irreversible); Thermus thermophilus [Walker 2008]
- 3-oxiranyl-3-buten-1-yl diphosphate (irreversible inhibition; the covalent adduct formed between irreversible mechanism based inhibitors, 3-methylene-4-penten-1-yl diphosphate or 3-oxiranyl-3-buten-1-yl diphosphate, and the flavin cofactor are investigated by X-ray crystallography and UV-visible spectroscopy. Both the crystal structures of enzyme binding the flavin-inhibitor adduct and the UV-visible spectra of the adducts indicate that the covalent bond is formed at C4a of flavin rather than at N5); Saccharolobus shibatae [Nagai 2011]
- 4-aminophenyl-2-ethane-1,1-bisphosphonic acid (weak. Due to inhibition of more than one enzyme in the mevalonate pathway may lead to an increase in antiresorptive potency compared to bisphosphonates that only inhibit farnesyl diphosphate synthase); Homo sapiens [Thompson 2002]
- 5-deaza-FMN; Saccharolobus shibatae [Hemmi 2004]
- ATP (partial); Sus scrofa [Banthorpe 1977]
- beta-Diethylaminoethyldiphenylpropylacetate hydrochloride (i.e. SKF-525A); Sus scrofa [Banthorpe 1977]
- bromohydrin; Escherichia coli [Wouters 2003a]
- dimethylallyl diphosphate; Solanum lycopersicum, Gallus gallus, Choristoneura fumiferana, Manduca sexta, Sus scrofa [Spurgeon 1984, Jones 1985, Bruenger 1986, Sen 2012]
- Dimethylallyl diphosphate containing fluorine, epoxy, and ammonium function groups; Claviceps purpurea [Muehlbacher 1988]
- dimethylammonium diphosphate; Choristoneura fumiferana, Manduca sexta, Sus scrofa [Sen 2012]
- diphosphate; Claviceps sp., Gallus gallus [Bruenger 1986]
- diphosphate (inhibitory effect decreases in the order of isomerases I, II, III, and IV); Gallus gallus [Sagami 1983]
- EDTA (addditon of 5mM EDTA results in almost complete loss of activity); Bacillus subtilis [Takagi 2004]
- epoxide of isopentenyl diphosphate; Escherichia coli [Wouters 2003a]
- farnesyl diphosphate; Claviceps sp., Gallus gallus [Bruenger 1986]
- FMN; Streptococcus pneumoniae [Neti 2016, de Ruyck 2014]
- geranyl diphosphate; Sus scrofa, Solanum lycopersicum, Claviceps sp., Gallus gallus, Cinchona robusta [Banthorpe 1977, Spurgeon 1984, Jones 1985, Bruenger 1986, Ramos-Valdivia 1997]
- geranyl monophosphate; Sus scrofa [Banthorpe 1977]
- homodimethylallyl diphosphate; Choristoneura fumiferana, Manduca sexta, Sus scrofa [Sen 2012]
- homoisopentenyl diphosphate; Choristoneura fumiferana, Manduca sexta, Sus scrofa [Sen 2012]

References:
[Agranoff 1960] Agranoff, B.W.; Eggerer, H.; Henning, U.; Lynen, F. Biosynthesis of terpenes. VII. Isopentenyl pyrophosphate isomerase (1960), J. Biol. Chem., 235, 326-332.
[Koyama 1973] Koyama, T.; Ogura, K.; Seto, S. Studies on isopentenyl pyrophosphate isomerase with artificial substrates (1973), J. Biol. Chem., 248, 8043-8051.
[Green 1975] Green, T.R.; Dennis, D.T.; West, C.A. Compartmentation of isopentenyl pyrophosphate isomerase and prenyl transferase in developing castor bean endosperm (1975), Biochem. Biophys. Res. Commun., 64, 976-982.
[Holloway 1972] Holloway, P.W. Isopentenylpyrophosphate isomerase (1972), The Enzymes, 3rd Ed. (Boyer, P. D. , ed. ), 6, 565-572.
[Banthorpe 1977] Banthorpe, D.V.; Doonan, S.; Gutowski, J.A. Isopentenyl pyrophosphate isomerase from pig liver (1977), Arch. Biochem. Biophys., 184, 381-390.
[Sagami 1983] Sagami, H.; Ogura, K. Multiple forms of isopentenyl pyrophosphate isomerase of avian liver (1983), J. Biochem., 94, 975-979.
[Spurgeon 1984] Spurgeon, S.L.; Sathymoorthy, N.; Porter, J.W. Isopentenyl pyrophosphate isomerase and prenyltransferase from tomato fruit plastids (1984), Arch. Biochem. Biophys., 230, 446-454.
[Reardpon 1985] Reardpon, J.E.; Abeles, R.H. Time-dependent inhibition of isopentenyl pyrophosphate isomerase by 2-(dimethylamino)ethyl pyrophosphate (1985), J. Am. Chem. Soc., 107, 4078-4079.
[Satterwhite 1985] Satterwhite, D.M. Isopentenyldiphosphate DELTA-isomerase (1985), Methods Enzymol., 110, 92-99.
[Jones 1985] Jones, B.L.; Porter, J.W. Enzymatic synthesis of phytoene (1985), Methods Enzymol., 110, 209-220.
[Koyama 1985] Koyama, T.; Matsubara, M.; Ogura, K. Isoprenoid enzyme systems of silkworm. I. Partial purification of isopentenyl pyrophosphate isomerase, farnesyl pyrophosphate synthetase, and geranylgeranyl pyrophosphate synthetase (1985), J. Biochem., 98, 449-456.
[Muehlbacher 1985] Muehlbacher, M.; Poulter, C.D. Isopentenyl diphosphate:dimethylallyl diphosphate isomerase. Irreversible inhibition of the enzyme by active-site directed covalent attachment (1985), J. Am. Chem. Soc., 107, 8307-8308.
[Bruenger 1986] Bruenger, E.; Chayet, L.; Rilling, H.C. Isopentenyl pyrophosphate isomerase:dimetylallyl pyrophosphate isomerase: isolation from Claviceps sp. SD 58 and Comparison to the mammalian enzyme (1986), Arch. Biochem. Biophys., 248, 620-625.
[Dogbo 1987] Dogbo, O.; Camara, B. Purification of isopentenyl pyrophosphate isomerase and geranylgeranyl pyrophosphate synthase from Capsicum chromoplasts by affinity chromatography (1987), Biochim. Biophys. Acta, 920, 140-148.
[Lutzow 1988] Lutzow, M.; Beyer, P. The isopentenyl-diphosphate DELTA-isomerase and its relation to the phytoene synthase complex in daffodil chromoplasts (1988), Biochim. Biophys. Acta, 959, 118-126.
[Muehlbacher 1988] Muehlbacher, M.; Poulter, C.D. Isopentenyl-diphosphate isomerase: inactivation of the enzyme with active-site-directed irreversible inhibitors and transition-state analogues (1988), Biochemistry, 27, 7315-7328.
[Hahn 1996] Hahn, F.M.; Xuan, J.W.; Chambers, A.F.; Poulter, C.D. Human isopentenyl diphosphate:dimethylallyl diphosphate isomerase: overproduction, purification, and characterization (1996), Arch. Biochem. Biophys., 332, 30-34.
[Lu 1992] Lu, X.J.; Christensen, D.J.; Poulter, C.D. Isopentenyl-diphosphate isomerase: irreversible inhibition by 3-methyl-3,4-epoxybutyl diphosphate (1992), Biochemistry, 31, 9955-9960.
[Paton 1997] Paton, V.G.; Shackelford, J.E.; Krisan, S.K. Cloning and subcellular localization of hamster and rat isopentenyl diphosphate dimethylallyl diphosphate isomerase (1997), J. Biol. Chem., 272, 18945-18950.
[Hahn 1995] Hahn, F.M.; Poulter, C.D. Isolation of Schizosaccharomyces pombe isopentenyl diphosphate isomerase cDNA clones by complementation and synthesis of the enzyme in Escherichia coli (1995), J. Biol. Chem., 270, 11298-11303.
[Ramos-Valdivia 1997] Ramos-Valdivia, A.C.; van der Heijden, R.; Verpoorte, R.; Camara, B. Purification and characterization of two isoforms of isopentenyl-diphosphate isomerase from elicitor-treated Cinchona robusta cells (1997), Eur. J. Biochem., 249, 161-170.
[Kajiwara 1997] Kajiwara, S.; Fraser, P.D.; Kondo, K.; Misawa, N. Expression of an exogenous isopentenyl diphosphate isomerase gene enhances isoprenoid biosynthesis in Escherichia coli (1997), Biochem. J., 324, 421-426.
[Lanznaster 1991] Lanznaster, N.; Croteau, R. Dye-ligand immobilized metal ion interaction chromatography for the purification of enzymes of prenyl pyrophosphate metabolism (1991), Protein Expr. Purif., 2, 69-74.
[Christensen 1994] Christensen, D.J.; Poulter, C.D. Enzymatic synthesis of isotopically labeled isoprenoid diphosphates (1994), Bioorg. Med. Chem., 2, 631-637.
[Street 1990a] Street, I.P.; Christensen, D.J.; Poulter, C.D. Hydrogen exchange during enzyme-catalyzed isomerization of isopentenyl diphosphate and dimethylallyl diphosphate (1990), J. Am. Chem. Soc., 112, 8577-8578.
[Street 1990b] Street,I.P.; Poulter, C.D. Isopentenyldiphosphate:dimethylallyldiphosphate isomerase: construction of a high-level heterologous expression system for the gene from Saccharomyces cerevisiae and identification of an active-site nucleophile (1990), Biochemistry, 29, 7531-7538.
[Anderson 1989] Anderson, M.S.; Muehlbacher, M.; Street, I.P.; Proffitt, J.; Poulter, C.D. Isopentenyl diphosphate:dimethylallyl diphosphate isomerase. An improved purification of the enzyme and isolation of the gene from Saccharomyces cerevisiae (1989), J. Biol. Chem., 264, 19169-19175.
[Wanders 1996] Wanders, R.J.A.; Romeijn, G.J. Cholesterol biosynthesis in Zellweger syndrome: normal activity of mevalonate kinase, mevalonate-5'-pyrophosphate decarboxylase and IPP-isomerase in patients' fibroblasts but deficient mevalonate kinase activity in liver (1996), J. Inherit. Metab. Dis., 19, 193-196.
[Thompson 2002] Thompson, K.; Dunford, J.E.; Ebetino, F.H.; Rogers, M.J. Identification of a bisphosphonate that inhibits isopentenyl diphosphate isomerase and farnesyl diphosphate synthase (2002), Biochem. Biophys. Res. Commun., 290, 869-873.
[Durbecq 2001] Durbecq, V.; Sainz, G.; Oudjama, Y.; Clantin, B.; Bompard-Gilles, C.; Tricot, C.; Caillet, J.; Stalon, V.; Droogmans, L.; Villeret, V. Crystal structure of isopentenyl diphosphate:dimethylallyl diphosphate isomerase (2001), EMBO J., 20, 1530-1537.
[Yamashita 2004] Yamashita, S.; Hemmi, H.; Ikeda, Y.; Nakayama, T.; Nishino, T. Type 2 isopentenyl diphosphate isomerase from a thermoacidophilic archaeon Sulfolobus shibatae (2004), Eur. J. Biochem., 271, 1087-1093.
[Wouters 2003a] Wouters, J.; Oudjama, Y.; Ghosh, S.; Stalon, V.; Droogmans, L.; Oldfield, E. Structure and mechanism of action of isopentenylpyrophosphate-dimethylallylpyrophosphate isomerase (2003), J. Am. Chem. Soc., 125, 3198-3199.
[Carrigan 2003] Carrigan, C.N.; Poulter, C.D. Zinc is an essential cofactor for type I isopentenyl diphosphate:dimethylallyl diphosphate isomerase (2003), J. Am. Chem. Soc., 125, 9008-9009.
[Barkley 2004a] Barkley, S.J.; Cornish, R.M.; Poulter, C.D. Identification of an archaeal type II isopentenyl diphosphate isomerase in Methanothermobacter thermautotrophicus (2004), J. Bacteriol., 186, 1811-1817.
[Steinbacher 2003] Steinbacher, S.; Kaiser, J.; Gerhardt, S.; Eisenreich, W.; Huber, R.; Bacher, A.; Rohdich, F. Crystal structure of the type II isopentenyl diphosphate:dimethylallyl diphosphate isomerase from Bacillus subtilis (2003), J. Mol. Biol., 329, 973-982.
[Wouters 2004] Wouters, J.; Oudjama, Y.; Stalon, V.; Droogmans, L.; Poulter, C.D. Crystal structure of the C67A mutant of isopentenyl diphosphate isomerase complexed with a mechanism-based irreversible inhibitor (2004), Proteins, 54, 216-221.
[Hemmi 2004] Hemmi, H.; Ikeda, Y.; Yamashita, S.; Nakayama, T.; Nishino, T. Catalytic mechanism of type 2 isopentenyl diphosphate:dimethylallyl diphosphate isomerase: verification of a redox role of the flavin cofactor in a reaction with no net redox change (2004), Biochem. Biophys. Res. Commun., 322, 905-910.
[Siddiqui 2005] Siddiqui, M.A.; Yamanaka, A.; Hirooka, K.; Bamaba, T.; Kobayashi, A.; Imanaka, T.; Fukusaki, E.i.; Fujiwara, S. Enzymatic and structural characterization of type II isopentenyl diphosphate isomerase from hyperthermophilic archaeon Thermococcus kodakaraensis (2005), Biochem. Biophys. Res. Commun., 331, 1127-1136.
[Takagi 2004] Takagi, M.; Kaneda, K.; Shimizu, T.; Hayakawa, Y.; Seto, H.; Kuzuyama, T. Bacillus subtilis ypgA gene is fni, a nonessential gene encoding type 2 isopentenyl diphosphate isomerase (2004), Biosci. Biotechnol. Biochem., 68, 132-137.
[Laupitz 2004] Laupitz, R.; Hecht, S.; Amslinger, S.; Zepeck, F.; Kaiser, J.; Richter, G.; Schramek, N.; Steinbacher, S.; Huber, R.; Arigoni, D.; Bacher, A.; Eisenreich, W.; Rohdich, F. Biochemical characterization of Bacillus subtilis type II isopentenyl diphosphate isomerase, and phylogenetic distribution of isoprenoid biosynthesis pathways (2004), Eur. J. Biochem., 271, 2658-2669.
[Barkley 2004b] Barkley, S.J.; Desai, S.B.; Poulter, C.D. Type II isopentenyl diphosphate isomerase from Synechocystis sp. strain PCC 6803 (2004), J. Bacteriol., 186, 8156-8158.
[Rothman 2007] Rothman, S.C.; Helm, T.R.; Poulter, C.D. Kinetic and spectroscopic characterization of type II isopentenyl diphosphate isomerase from Thermus thermophilus: evidence for formation of substrate-induced flavin species (2007), Biochemistry, 46, 5437-5445.
[Kittleman 2007] Kittleman, W.; Thibodeaux, C.J.; Liu, Y.N.; Zhang, H.; Liu, H.W. Characterization and mechanistic studies of type II isopentenyl diphosphate:dimethylallyl diphosphate isomerase from Staphylococcus aureus (2007), Biochemistry, 46, 8401-8413.
[Hoshino 2006] Hoshino, T.; Tamegai, H.; Kakinuma, K.; Eguchi, T. Inhibition of type 2 isopentenyl diphosphate isomerase from Methanocaldococcus jannaschii by a mechanism-based inhibitor of type 1 isopentenyl diphosphate isomerase (2006), Bioorg. Med. Chem., 14, 6555-6559.
[Lee 2006] Lee, S.; Poulter, C.D. Escherichia coli type I isopentenyl diphosphate isomerase: structural and catalytic roles for divalent metals (2006), J. Am. Chem. Soc., 128, 11545-11550.
[Johnston 2007] Johnston, J.B.; Walker, J.R.; Rothman, S.C.; Poulter, C.D. Type-2 isopentenyl diphosphate isomerase. Mechanistic studies with cyclopropyl and epoxy analogues (2007), J. Am. Chem. Soc., 129, 7740-7741.
[de Ruyck 2006] de Ruyck, J.; Durisotti, V.; Oudjama, Y.; Wouters, J. Structural role for Tyr-104 in Escherichia coli isopentenyl-diphosphate isomerase: site-directed mutagenesis, enzymology, and protein crystallography (2006), J. Biol. Chem., 281, 17864-17869.
[Clizbe 2007] Clizbe, D.B.; Owens, M.L.; Masuda, K.R.; Shackelford, J.E.; Krisans, S.K. IDI2, a second isopentenyl diphosphate isomerase in mammals (2007), J. Biol. Chem., 282, 6668-6676.
[Thibodeaux 2008] Thibodeaux, C.J.; Mansoorabadi, S.O.; Kittleman, W.; Chang, W.C.; Liu, H.W. Evidence for the involvement of acid/base chemistry in the reaction catalyzed by the type II isopentenyl diphosphate/dimethylallyl diphosphate isomerase from Staphylococcus aureus (2008), Biochemistry, 47, 2547-2558.
[Rothman 2008] Rothman, S.C.; Johnston, J.B.; Lee, S.; Walker, J.R.; Poulter, C.D. Type II isopentenyl diphosphate isomerase: irreversible inactivation by covalent modification of flavin (2008), J. Am. Chem. Soc., 130, 4906-4913.
[Walker 2008] Walker, J.R.; Rothman, S.C.; Poulter, C.D. Synthesis and evaluation of substrate analogues as mechanism-based inhibitors of type II isopentenyl diphosphate isomerase (2008), J. Org. Chem., 73, 726-729.
[Unno 2009] Unno, H.; Yamashita, S.; Ikeda, Y.; Sekiguchi, S.Y.; Yoshida, N.; Yoshimura, T.; Kusunoki, M.; Nakayama, T.; Nishino, T.; Hemmi, H. New role of flavin as a general acid-base catalyst with no redox function in type 2 isopentenyl-diphosphate isomerase (2009), J. Biol. Chem., 284, 9160-9167.
[Hoshino 2011] Hoshino, T.; Nango, E.; Baba, S.; Eguchi, T.; Kumasaka, T. Crystallization and preliminary X-ray analysis of isopentenyl diphosphate isomerase from Methanocaldococcus jannaschii (2011), Acta Crystallogr. Sect. F, 67, 101-103.
[Sharma 2010] Sharma, N.K.; Pan, J.J.; Poulter, C.D. Type II isopentenyl diphosphate isomerase: probing the mechanism with alkyne/allene diphosphate substrate analogues (2010), Biochemistry, 49, 6228-6233.
[Thibodeaux 2010] Thibodeaux, C.J.; Chang, W.C.; Liu, H.W. Linear free energy relationships demonstrate a catalytic role for the flavin mononucleotide coenzyme of the type II isopentenyl diphosphate:dimethylallyl diphosphate isomerase (2010), J. Am. Chem. Soc., 132, 9994-9996.
[Berthelot 2012] Berthelot, K.; Estevez, Y.; Deffieux, A.; Peruch, F. Isopentenyl diphosphate isomerase: A checkpoint to isoprenoid biosynthesis (2012), Biochimie, 94, 1621-1634.
[Sen 2012] Sen, S.E.; Tomasello, A.; Grasso, M.; Denton, R.; Macor, J.; Beliveau, C.; Cusson, M.; Crowell, D.N. Cloning, expression and characterization of lepidopteran isopentenyl diphosphate isomerase (2012), Insect Biochem. Mol. Biol., 42, 739-750.
[Diaz 2012] Diaz, M.E.; Mayoral, J.G.; Priestap, H.; Nouzova, M.; Rivera-Perez, C.; Noriega, F.G. Characterization of an isopentenyl diphosphate isomerase involved in the juvenile hormone pathway in Aedes aegypti (2012), Insect Biochem. Mol. Biol., 42, 751-757.
[Heaps 2011] Heaps, N.A.; Poulter, C.D. Type-2 isopentenyl diphosphate isomerase: evidence for a stepwise mechanism (2011), J. Am. Chem. Soc., 133, 19017-19019.
[Nagai 2011] Nagai, T.; Unno, H.; Janczak, M.W.; Yoshimura, T.; Poulter, C.D.; Hemmi, H. Covalent modification of reduced flavin mononucleotide in type-2 isopentenyl diphosphate isomerase by active-site-directed inhibitors (2011), Proc. Natl. Acad. Sci. USA, 108, 20461-20466.
[Thibodeaux 2017] Thibodeaux, C.J.; Liu, H.W. The type II isopentenyl diphosphate dimethylallyl diphosphate isomerase (IDI-2) a model for acid/base chemistry in flavoenzyme catalysis (2017), Arch. Biochem. Biophys., 632, 47-58 .
[Janczak 2016] Janczak, M.W.; Poulter, C.D. Kinetic and binding studies of Streptococcus pneumoniae type 2 isopentenyl diphosphate dimethylallyl diphosphate isomerase (2016), Biochemistry, 55, 2260-2268 .
[Neti 2016] Neti, S.S.; Eckert, D.M.; Poulter, C.D. Construction of functional monomeric type 2 isopentenyl diphosphate dimethylallyl diphosphate isomerase (2016), Biochemistry, 55, 4229-4238 .
[de Ruyck 2014] de Ruyck, J.; Janczak, M.W.; Neti, S.S.; Rothman, S.C.; Schubert, H.L.; Cornish, R.M.; Matagne, A.; Wouters, J.; Poulter, C.D. Determination of kinetics and the crystal structure of a novel type 2 isopentenyl diphosphate dimethylallyl diphosphate isomerase from Streptococcus pneumoniae (2014), ChemBioChem, 15, 1452-1458 .